Organism: Homo sapiens
Source: PhosphoSitePlus kinase-substrate dataset
Notation: residue and position, then seven residues on each side, with modifiable residues in lower case

Substrates (1):
- NRAS (NRAS proto-oncogene, GTPase): S89 FAINNSksFADINLY in Ras (in vivo and in vitro)

Kinase: STK19 (winged helix repair factor 1)
